Complex: PIAS1-SUMO1-UBC9 complex
Species: Homo sapiens
Database: CORUM
Description: UBC9 and PIAS1 are engaged both in a canonical E2·E3 interaction as well as assembled into a previously unidentified non-covalent ternary complex with SUMO as evidenced by bioluminescence resonance energy transfer, nuclear magnetic resonance spectroscopy, and isothermal titration calorimetry studies. In this ternary complex, SUMO functions as a bridge by forming non-overlapping interfaces with UBC9 and PIAS1. Data suggest that phosphorylation of serine residues adjacent to the PIAS1 SUMO-interacting motif favors formation of the non covalent PIAS1·SUMO·UBC9 ternary complex. The non-covalent ternary complex is required for the known transcriptional repression activities mediated by UBC9 and SUMO1.
Synonyms: PIAS1-SUMO1-UBE2I ternary complex
Functions: transcription corepressor activity; SUMO binding; SUMO ligase activity
Cell line: HEK293T cells
Purification: bioluminescence resonance energy transfer; isothermal titration calorimetry; nuclear magnetic resonance
Reference: PMID 24174529

Subunits (3):
- PIAS1 (protein inhibitor of activated STAT 1): E3 SUMO-protein ligase PIAS1
- SUMO1 (small ubiquitin like modifier 1): Small ubiquitin-related modifier 1
- UBE2I (ubiquitin conjugating enzyme E2 I): SUMO-conjugating enzyme UBC9
